MNXR186157: reaction in the MetaNetX namespace

Reaction: CPD-20235 + CO2 = Coelenterazin-dioxetanone
Mass and charge balanced.

The same reaction in each source database:
- ModelSEED rxn45190: Coelenterazin-dioxetanone = CO2 + CPD-20235
